MNXR168032: reaction in the MetaNetX namespace

Reaction: 1-O-hexadecyl-2-acetyl-sn-glycerol (MNXM145538) + ATP (MNXM3) = 1-O-hexadecyl-2-acetyl-sn-glycero-3-phosphate (MNXM146050) + H(+) (MNXM1) + ADP (MNXM40333)
Mass and charge balanced.

The same reaction in each source database:
- Rhea 41676: 1-O-hexadecyl-2-acetyl-sn-glycerol + ATP = 1-O-hexadecyl-2-acetyl-sn-glycero-3-phosphate + ADP + H(+)
